4-nonyl-3-octyl-oxetan-2-one (cpd33725) in ModelSEED biochemistry

formula C20H38O2, charge 0, mass 310.519; SMILES CCCCCCCCCC1OC(=O)C1CCCCCCCC; InChIKey WKNLQRMGJHHPFV-UHFFFAOYSA-N

MetaCyc CPD-19869

Formed in:
- ATP + (2R,3S)-2-octyl-3-hydroxydodecanoate <=> PPi + AMP + 4-nonyl-3-octyl-oxetan-2-one (rxn47898)
Consumed in:
- 4-nonyl-3-octyl-oxetan-2-one => CO2 + (9Z)-nonadec-9-ene (rxn44598)